Reaction: cyanide (MNXM1107738) + 3,4-Dichlorobenzaldehyde (MNXM1133016) = (2S)-Hydroxy-(3,4-dichlorophenyl)acetonitrile (MNXM1137215)
Not balanced or not checked.
Compounds:
- cyanide (MNXM1107738; chebi:17514), CN, charge -1, SMILES [C-]#N
- 3,4-Dichlorobenzaldehyde (MNXM1133016; sabiorkM:31464), C7H4Cl2O, charge 0, SMILES O=CC1=CC(Cl)=C(Cl)C=C1
- (2S)-Hydroxy-(3,4-dichlorophenyl)acetonitrile (MNXM1137215; sabiorkM:31465)

The same reaction in each source database:
- SABIO-RK: Cyanide + 3,4-Dichlorobenzaldehyde = (2S)-Hydroxy-(3,4-dichlorophenyl)acetonitrile

Names: (S)-hydroxynitrile lyase
EC numbers: 4.1.2.47 ((S)-hydroxynitrile lyase)
Source identifiers: SABIO-RK 15357
MetaNetX MNXR194817
